Pathway figure: Proposed mechanism of glycine-promoted complement-dependent killing
Paper: Glycine, serine and threonine metabolism confounds efficacy of complement-mediated killing. Zhi-xue Cheng, et al. Nat Commun. 2019;10:3325. PMC6658569, F10
Text mining of the figure suggests these Homo sapiens genes: MFAP1, WDTC1, C3

Caption: Proposed mechanism of glycine-promoted complement-dependent killing. First, exogenous glycine passes into the cytoplasm, where it is converted to serine and threonine by GlyA and Kbl, respectively; second, serine fluxes to the TCA cycle and promotes α-Ketoglutarate generation, which inhibits ATP synthase, while elevated glycine, serine and threonine catabolic pathway does not favor fluxing purine metabolism due to stronger substrate activation to GlyA, thereby decreasing AMP and ADP biosynthesis. These lead to ATP reduction and the decrease of ATP affects cAMP and cAMP-CRP complex; third, glycine in conjunction with serum elevates expression and membrane deposition of HtrE, NfrA, and YhcD by FlhC and CsgD in a manner of cAMP-CRP complex; and fourth, these outer membrane proteins promote binding of complement, formation of MAC and subsequent cell death. On the catabolic side, glycine enters the TCA cycle and stimulates synthesis of NADH and increases membrane potential, which facilitates the binding of complement to the outer membrane. It is clear that metabolites dominate the novel demonstrated metabolic regulation pathways. Colors: pink, upregulation; grass green, down-regulation
